MNXR169966: reaction in the MetaNetX namespace

Reaction: [eIF5A protein]-deoxyhypusine (MNXM1089931) + NAD(+) (MNXM8) = [eIF5A protein]-N-(4-aminobutylidene)-L-lysine (MNXM1090647) + NADH (MNXM10)
Not balanced or not checked.
Compounds:
- [eIF5A protein]-deoxyhypusine (MNXM1089931; rheaG:10144)
- NAD(+) (MNXM8; chebi:57540), C21H26N7O14P2, charge -1, SMILES NC(=O)C1=CC=C[N+]([C@@H]2O[C@H](COP(=O)([O-])OP(=O)([O-])OC[C@H]3O[C@@H](N4C=NC5=C4N=CN=C5N)[C@H](O)[C@@H]3O)[C@@H](O)[C@H]2O)=C1
- [eIF5A protein]-N-(4-aminobutylidene)-L-lysine (MNXM1090647; rheaG:13424)
- NADH (MNXM10; chebi:57945), C21H27N7O14P2, charge -2, SMILES NC(=O)C1=CN([C@@H]2O[C@H](COP(=O)([O-])OP(=O)([O-])OC[C@H]3O[C@@H](N4C=NC5=C4N=CN=C5N)[C@H](O)[C@@H]3O)[C@@H](O)[C@H]2O)C=CC1

The same reaction in each source database:
- Rhea 52996: [eIF5A protein]-N-(4-aminobutylidene)-L-lysine + NADH + H(+) = [eIF5A protein]-deoxyhypusine + NAD(+)
